Caption: Japanese Encephalitis Virus (JEV) suppresses inflammation within microglial cells through the inhibition of the non-canonical NF-κB pathway through regulating miR-155 expression [91]
Paper: Regulatory role of microRNAs in virus-mediated inflammation. Hossein Bannazadeh Baghi, et al. J Inflamm (Lond). 2024;21(NA). PMC11536602, F5
Pathway figure: Regulatory role of microRNAs in virus-mediated inflammation
